MNXR109314: ent-copalyl-diphosphate diphosphate-lyase

Reaction: ent-kaur-16-ene + diphosphate = ent-copalyl diphosphate
Mass and charge balanced.
Compounds:
- ent-kaur-16-ene (MNXM1188; chebi:15415), C20H32, charge 0, SMILES C=C1C[C@@]23CC[C@@H]4C(C)(C)CCC[C@@]4(C)[C@@H]2CC[C@@H]1C3
- diphosphate (MNXM11; chebi:33019), HO7P2, charge -3, SMILES [H]OP(=O)([O-])OP(=O)([O-])[O-]
- ent-copalyl diphosphate (MNXM720; chebi:58553), C20H33O7P2, charge -3, SMILES C=C1CC[C@@H]2C(C)(C)CCC[C@@]2(C)[C@@H]1CC/C(C)=C/COP(=O)([O-])OP(=O)([O-])[O-]
EC numbers: 4.2.3.19 (ent-kaurene synthase)

The same reaction in each source database:
- KEGG R05092 (ent-copalyl-diphosphate diphosphate-lyase): ent-Copalyl diphosphate <=> ent-Kaurene + Diphosphate
- MetaCyc 4.2.3.19-RXN: (-)-ent-copalyl diphosphate => diphosphate + ent-kaurene
- Rhea 22220: ent-copalyl diphosphate = ent-kaur-16-ene + diphosphate
- ModelSEED rxn03452 (ent-Copalyl-diphosphate diphosphate-lyase; R05092; ent-copalyl-diphosphate diphosphate-lyase (cyclizing, ent-kaurene-forming); ent-kaurene synthase; ent-kaurene synthase B; ent-kaurene synthetase B, ent-copalyl-diphosphate diphosphate-lyase (cyclizing)): Copalyl diphosphate = PPi + H+ + ent-Kaurene
- ModelSEED rxn18956 (ent-kaurene synthase B; 4.2.3.19-RXN.d; ent-Copalyl-diphosphate diphosphate-lyase; ent-copalyl-diphosphate diphosphate-lyase (cyclizing, ent-kaurene-forming); ent-kaurene synthase; ent-kaurene synthetase B, ent-copalyl-diphosphate diphosphate-lyase (cyclizing)): Copalyl diphosphate = PPi + H+ + ent-Kaurene
